Ponce-de-Léon2013 - Genome scale metabolic model for Blattabacterium cuenoti (iMP240) (BioModels MODEL1311070000): Urea cycle/amino group metabolism
Organism: Blattabacterium cuenoti
1 reaction and 1 gene.

1. arginase, EC 3.5.3.1
   L-Arginine_C6H15N4O2 + H2O_H2O => Ornithine_C5H13N2O2 + Urea_CH4N2O  (cytosol)
   Genes: BLBBGE_059